# 20S proteasome

Organism: Mus musculus
Source: CORUM
Purification: coimmunoprecipitation
Reference: PMID 10436176

The proteasome is an essential component of the ATP-dependent proteolytic pathway in eukaryotic cells and is responsible for the degradation of most cellular proteins (for reviews see PMID:8811196 and PMID:10872471). It contains a barrel-shaped proteolytic core complex (the 20S proteasome), and is capped at one or both ends by regulatory complexes like the 19S complex (PMID:11812135), modulator (PMID:8621709), PA28 (PMID:9325261) and PA28gamma (PMID:9325261). Interferon-gamma (IFN-gamma) alters the peptide-degrading specificity of proteasomes and produces an immunoproteasome responsible for accelerated processing of nonself endogenous antigens by inducing the replacement of subunits Psmb5, Psmb6 and Psmb7 by Psmb8, Psmb9 and Psmb10, respectively.

Subunits (14):
- Psma4 (proteasome subunit alpha 4): Proteasome subunit alpha type-4
- Psma6 (proteasome subunit alpha 6): Proteasome subunit alpha type-6
- Psma7 (proteasome subunit alpha 7): Proteasome subunit alpha type-7
- Psma3 (proteasome subunit alpha 3): Proteasome subunit alpha type-3
- Psmb1 (proteasome (prosome, macropain) subunit, beta type 1): Proteasome subunit beta type-1
- Psmb6 (proteasome (prosome, macropain) subunit, beta type 6): Proteasome subunit beta type-6 
- Psma1 (proteasome subunit alpha 1): Proteasome subunit alpha type-1
- Psmb4 (proteasome (prosome, macropain) subunit, beta type 4): Proteasome subunit beta type-4
- Psmb7 (proteasome (prosome, macropain) subunit, beta type 7): Proteasome subunit beta type-7 
- Psmb2 (proteasome (prosome, macropain) subunit, beta type 2): Proteasome subunit beta type-2
- Psmb3 (proteasome (prosome, macropain) subunit, beta type 3): Proteasome subunit beta type-3
- Psmb5 (proteasome (prosome, macropain) subunit, beta type 5): Proteasome subunit beta type-5 
- Psma2 (proteasome subunit alpha 2): Proteasome subunit alpha type-2
- Psma5 (proteasome subunit alpha 5): Proteasome subunit alpha type-5

Synonyms: proteasome
Functions: protein processing; proteasome-mediated ubiquitin-dependent protein catabolic process; ubiquitin-dependent protein catabolic process; response to stress; cytoplasm; nucleus
